Pathway figure: Hippo signalling pathway and its implications in human health and diseases
Paper: The Hippo signalling pathway and its implications in human health and diseases. Minyang Fu, et al. Signal Transduct Target Ther. 2022;7:376. PMC9643504, F2
Text mining of the figure suggests these Homo sapiens genes: MST1, WWC3, WWC1, WWC2, SAV1, LATS1, LATS2, TEAD4, TEAD2, TEAD1, TEAD3

Caption: The core Hippo pathway in mammals. STRIPAK complex in the upstream regulates both MST1/2 and MAP4Ks. MAP4Ks or MST1/2 and its scaffold protein SAV1 could phosphorylate LATS1/2 and its scaffold MOB1 with the help of WWC1–3. The phosphorylated MOB1 can also directly promote the activation of LATS1/2 by inducing the conformational change of LATS1/2. The activated LATS1/2 phosphorylated and inactivated YAP/TAZ, preventing it from translocating into the nucleus and binding to transcription factors TEAD1–4
